Reaction: germacra-1(10),4,11(13)-trien-12-oate + Flavin + H2O = germacra-1(10),4,11(13)-trien-12-al + Reduced flavin + O2
Not balanced or not checked.

The same reaction in each source database:
- ModelSEED: O2 + Germacra-1(10),4,11(13)-trien-12-al + Reduced flavin = H2O + 2 H+ + Flavin + Germacrene A acid

Names: germacrene A alcohol dehydrogenase

Source identifiers: ModelSEED rxn43420
MetaNetX MNXR185140
